KIF13B
Organism: Homo sapiens

Complexes listed under this subunit:
1. KIF13B x3 [PDB; PDB:3gbj]
2. ADAP1 x2, KIF13B x2 [PDB; PDB:3fm8, PDB:3mdb]